NKX6-1
Type: protein
Organism: Homo sapiens
Identifier: P78426
Protein name: Homeobox protein Nkx-6.1

Curated causal relations that act on it:
- MAFA (Transcription factor MafA) increases the expression of NKX6-1 by transcriptional regulation (indirect).
  Evidence (PMID 17149590; Homo sapiens): the expression of important beta cell genes, e.g. those encoding solute carrier family 2 (facilitated glucose transporter), member 2 (formerly known as GLUT2), pancreatic and duodenal homeobox factor 1 (PDX1), NK6 transcription factor-related, locus 1 (NKX6-1), glucagon-like peptide 1 receptor (GLP1R), prohormone convertase 1/3 (PCSK1) and pyruvate carboxylase (PC), was regulated positively by MAFA and negatively by DN-MAFA.
- PDX1 (Pancreas/duodenum homeobox protein 1) increases the expression of NKX6-1 by transcriptional regulation.
  Evidence (PMID 11309388; Mus musculus): In conclusion, Pdx1 confers the expression of pancreatic β-cell-specific genes, such as genes encoding insulin, islet amyloid polypeptide, Glut2, and Nkx6.1.